Organism: Methanosarcina barkeri (strain Fusaro / DSM 804)

Member: Bifunctional enzyme Fae/Hps, gene faeB-hpsB (Mbar_A0935), UniProt Q46DY5, EC 4.2.1.147, 4.1.2.43
  5,6,7,8-tetrahydromethanopterin + formaldehyde = 5,10-methylenetetrahydromethanopterin + H2O [RHEA:24678] PMID:16075199
  D-ribulose 5-phosphate + formaldehyde = D-arabino-hex-3-ulose 6-phosphate [RHEA:25201] PMID:16075199
  Evidence for the pathway: curator inference (PMID:16075199)

Pathway: D-ribose 5-phosphate biosynthesis (carbohydrate biosynthesis) in Methanosarcina barkeri (strain Fusaro / DSM 804).
